Curated chemical-gene interactions, Comparative Toxicogenomics Database
Organism: organism not stated

The compound results in decreased activity of protein:
- ACHE (PMID 21251949)

Effects on cell and tissue processes:
- the compound affects ncRNA metabolic process (PMID 27864543)

Compound: chlorpyrifos-methyl (MeSH C007031)
